Candidate Homo sapiens genes, from OCR of the figure and alias matching: MSC, ABI1, ABI2

Caption: Integrated analysis of transcriptome and metabolome. A Venn diagram of KEGG pathway enrichment analysis of DEGs and DAMs in N. clavispora infected XTH at 2 dpi. B Venn diagram of KEGG pathway enrichment analysis of DEGs and DAMs in N. clavispora infected YMH at 2 dpi. C Partial regulatory network of plant hormone signal transduction pathway. Yellow nodes represent metabolites, purple nodes represent genes, green nodes represent DNA, and red nodes represent ions. Log2FC (LFC) values of key DEGs and DAMs are labeled. MRT and MST represent treated YMH and XTH petals using metabolome analysis, respectively. MRC and MSC represent control YMH and XTH petals using metabolome analysis, respectively. TRT and TST represent treated YMH and XTH petals using transcriptome analysis, respectively. TRC and TSC represent control YMH and XTH petals using transcriptome analysis, respectively
Paper: Transcriptome and metabolome analyses reveal the defense responses of Rhododendron hybridum ‘Xiaotaohong’ and ‘Yangmeihong’ petals to Neopestalotiopsis clavispora infection. Yizhen Wang, et al. BMC Plant Biol. 2026;26(NA). PMC12860019, F8
Pathway figure: Integrated analysis of transcriptome and metabolome
